Cullin Deneddylation Suppresses the Necroptotic Pathway in Cardiomyocytes
Cullin Deneddylation Suppresses the Necroptotic Pathway in Cardiomyocytes. Megan T. Lewno, et al. Front Physiol. 2021;12:690423. PMC8273387, F4

A working model for induction of cardiomyocyte necroptosis by Cops8 deficiency. Loss of function of Cops8/CSN is expected to suppress the CRLs shown in green font, which in turn disrupts the respective ubiquitination events and thereby blocks NFκB-mediated survival signaling and inhibits the apoptotic pathway via increasing BCL2 and hindering the activation of caspase-8 (Casp8), steering the death receptor-triggered pathway to the RIPK1–RIPK3-mediated necroptosis. The pathways in the shaded zone are likely involved but not directly examined in Cops8-deficient mice. It is hypothesized that TFNα comes from autocrinal or paracrinal routes from the myocardium with cardiomyocyte-restricted Cops8 knockout (Cops8-CKO). The interrogations that have been completed are marked with bold black font. Dotted line denotes a potential link that has not been tested yet. Nec-1, necrostatin-1; p-IκBα, phosphorylated IκBα; Psm, proteasomal degradation; RIPK3-KO, global knockout of RIPK3; ROS, reactive oxygen species [adopted from Xiao et al. ()].

Candidate Homo sapiens genes, from OCR of the figure and alias matching: RIPK1, RIPK3, CASP8, MLKL, BCL2
Candidate Mus musculus genes, from OCR of the figure and alias matching: Ripk1, Ripk3, Casp8, Mlkl, Bcl2
